A compound

Properties
Formula: C20H12O
Exact mass: 268.0888
Mol weight: 268.31

Name of this compound: 11-Hydroxybenzo[a]pyrene
KEGG compound C14564

Cross-references
CAS: 56892-32-1
PubChem: 17395564
ChEBI: 34132
J-GLOBAL: J65.902I
